# RPS5
Type: protein
Organism: Homo sapiens
Identifier: P46782
Protein name: Small ribosomal subunit protein uS7

Curated causal relations that act on it:
- MPHOSPH10 (U3 small nucleolar ribonucleoprotein protein MPP10) up-regulates the activity of RPS5 by binding.
  Evidence (PMID 28813493; in vitro): Mpp10 is able to bind the ribosome biogenesis factor Utp3/Sas10 through two conserved motifs in its N-terminal region. In addition, Mpp10 interacts with the ribosomal protein S5/uS7 using a short stretch within an acidic loop region. Thus, our findings reveal that Mpp10 provides a platform for the simultaneous interaction with multiple proteins in the 90S pre-ribosome.